A biochemical reaction

Equation:
(2R)-2-Hydroxy-2-methylbutanenitrile + UDP-glucose <=> UDP + Lotaustralin

Compounds:
UDP (C00015, C9H14N2O12P2)
UDP-glucose (C00029, C15H24N2O17P2)
Lotaustralin (C08334, C11H19NO6)
(2R)-2-Hydroxy-2-methylbutanenitrile (C18796, C5H9NO)

Substrate-product pairs:
UDP / UDP-glucose (RC00005)
Lotaustralin / (2R)-2-Hydroxy-2-methylbutanenitrile (RC00262)

Pathways:
Cyanoamino acid metabolism (map00460)
Biosynthesis of secondary metabolites (map01110)

The reaction described above: UDP-glucose:(2R)-2-hydroxy-2-methylbutanenitrile beta-D-glucosyltransferase
KEGG reaction R10037

Enzymes:
linamarin synthase (EC 2.4.1.63)

Orthologs:
cyanohydrin UDP-glucosyltransferase (UGT85K, K16266)

Comment:
UGT85K2/K3/K4/K5
